# hsa-miR-199a-5p

Organism: Homo sapiens
Source: DIANA-TarBase

Experimentally supported targets (141):
- PSIP1 (PC4 and SRSF1 interacting protein 1)
- ZNF543 (zinc finger protein 543)
- ZNF264 (zinc finger protein 264)
- ZMPSTE24 (zinc metallopeptidase STE24)
- UBE4A (ubiquitination factor E4A)
- KDM4A (lysine demethylase 4A)
- BAZ2A (bromodomain adjacent to zinc finger domain 2A)
- PCDHGA6 (protocadherin gamma subfamily A, 6)
- FOXJ2 (forkhead box J2)
- ARHGAP17 (Rho GTPase activating protein 17)
- PCGF5 (polycomb group ring finger 5)
- WIPI2 (WD repeat domain, phosphoinositide interacting 2)
- RNF19A (ring finger protein 19A, RBR E3 ubiquitin protein ligase)
- GPR107 (G protein-coupled receptor 107)
- ARHGAP19 (Rho GTPase activating protein 19)
- APEX1 (apurinic/apyrimidinic endodeoxyribonuclease 1)
- CERK (ceramide kinase)
- ZCCHC2 (zinc finger CCHC-type containing 2)
- PRKDC (protein kinase, DNA-activated, catalytic subunit)
- UBE2G1 (ubiquitin conjugating enzyme E2 G1)
- TET2 (tet methylcytosine dioxygenase 2)
- DNAJC16 (DnaJ heat shock protein family (Hsp40) member C16)
- CD59 (CD59 molecule (CD59 blood group))
- NECTIN1 (nectin cell adhesion molecule 1)
- ADAM10 (ADAM metallopeptidase domain 10)
- NSMF (NMDA receptor synaptonuclear signaling and neuronal migration factor)
- TAF6 (TATA-box binding protein associated factor 6)
- IRF9 (interferon regulatory factor 9)
- ZNF354C (zinc finger protein 354C)
- TARS1 (threonyl-tRNA synthetase 1)
- KIF1B (kinesin family member 1B)
- ZDHHC9 (zDHHC palmitoyltransferase 9)
- KAT6A (lysine acetyltransferase 6A)
- SLC2A3 (solute carrier family 2 member 3)
- HEG1 (heart development protein with EGF like domains 1)
- WHAMM (WASP homolog associated with actin, golgi membranes and microtubules)
- PLAAT3 (phospholipase A and acyltransferase 3)
- LIN7C (lin-7 cell polarity scaffold C)
- FXR1 (FMR1 autosomal homolog 1)
- LTBP1 (latent transforming growth factor beta binding protein 1)
- CSTF1 (cleavage stimulation factor subunit 1)
- CAPRIN1 (cell cycle associated protein 1)
- PREB (prolactin regulatory element binding)
- LAMB2 (laminin subunit beta 2)
- EIPR1 (EARP complex and GARP complex interacting protein 1)
- DICER1 (dicer 1, ribonuclease III)
- KDM6B (lysine demethylase 6B)
- ANAPC7 (anaphase promoting complex subunit 7)
- DDX17 (DEAD-box helicase 17)
- SORL1 (sortilin related receptor 1)
- KIF5B (kinesin family member 5B)
- NUP50 (nucleoporin 50)
- AC092835.2
- COMT (catechol-O-methyltransferase)
- PTAR1 (protein prenyltransferase alpha subunit repeat containing 1)
- PRKCA (protein kinase C alpha)
- COL5A1 (collagen type V alpha 1 chain)
- YAP1 (Yes1 associated transcriptional regulator)
- TMEM170A (transmembrane protein 170A)
- ZMYM4 (zinc finger MYM-type containing 4)
- HEXIM1 (HEXIM P-TEFb complex subunit 1)
- MYH9 (myosin heavy chain 9)
- TRIB3 (tribbles pseudokinase 3)
- SLC25A53 (solute carrier family 25 member 53)
- CSF3 (colony stimulating factor 3)
- PARP1 (poly(ADP-ribose) polymerase 1)
- KPNA4 (karyopherin subunit alpha 4)
- BCKDHA (branched chain keto acid dehydrogenase E1 subunit alpha)
- FAM167A (family with sequence similarity 167 member A)
- ABL2 (ABL proto-oncogene 2, non-receptor tyrosine kinase)
- KCNC3 (potassium voltage-gated channel subfamily C member 3)
- KLHL28 (kelch like family member 28)
- IL33R (interleukin 33 receptor)
- CUL3 (cullin 3)
- MSH6 (mutS homolog 6)
- DST (dystonin)
- PSMD5 (proteasome 26S subunit, non-ATPase 5)
- FN1 (fibronectin 1)
- ZNF460 (zinc finger protein 460)
- KCTD12 (potassium channel tetramerization domain containing 12)
- MICAL3 (microtubule associated monooxygenase, calponin and LIM domain containing 3)
- ZSWIM4 (zinc finger SWIM-type containing 4)
- BLOC1S5-TXNDC5 (BLOC1S5-TXNDC5 readthrough (NMD candidate))
- FGD4 (FYVE, RhoGEF and PH domain containing 4)
- NIPAL3 (NIPA like domain containing 3)
- ZNF433 (zinc finger protein 433)
- HECTD1 (HECT domain E3 ubiquitin protein ligase 1)
- APP (amyloid beta precursor protein)
- ZNF43 (zinc finger protein 43)
- FAR1 (fatty acyl-CoA reductase 1)
- CBX5 (chromobox 5)
- BRWD1 (bromodomain and WD repeat domain containing 1)
- TMEM97 (transmembrane protein 97)
- TSPAN2 (tetraspanin 2)
- RHEB (Ras homolog, mTORC1 binding)
- RND1 (Rho family GTPase 1)
- RBM47 (RNA binding motif protein 47)
- TRIM59 (tripartite motif containing 59)
- PMPCB (peptidase, mitochondrial processing subunit beta)
- PIGG (phosphatidylinositol glycan anchor biosynthesis class G (EMM blood group))
- RASSF3 (Ras association domain family member 3)
- MARCHF8 (membrane associated ring-CH-type finger 8)
- LIG3 (DNA ligase 3)
- MMP2 (matrix metallopeptidase 2)
- SMARCE1 (SWI/SNF related BAF chromatin remodeling complex subunit E1)
- SF3B1 (splicing factor 3b subunit 1)
- SF3B3 (splicing factor 3b subunit 3)
- CD44 (CD44 molecule (IN blood group))
- CDCA7L (cell division cycle associated 7 like)
- DDX21 (DExD-box helicase 21)
- MGAT4B (alpha-1,3-mannosyl-glycoprotein 4-beta-N-acetylglucosaminyltransferase B)
- USP6NL (USP6 N-terminal like)
- COBLL1 (cordon-bleu WH2 repeat protein like 1)
- SEC24C (SEC24 homolog C, COPII component)
- PALS1 (protein associated with LIN7 1, MAGUK p55 family member)
- TNRC6A (trinucleotide repeat containing adaptor 6A)
- ELP2 (elongator acetyltransferase complex subunit 2)
- JUNB (JunB proto-oncogene, AP-1 transcription factor subunit)
- NRIP1 (nuclear receptor interacting protein 1)
- DDX3X (DEAD-box helicase 3 X-linked)
- TXNDC12 (thioredoxin domain containing 12)
- NEFM (neurofilament medium chain)
- BCOR (BCL6 corepressor)
- ALDH5A1 (aldehyde dehydrogenase 5 family member A1)
- EXT1 (exostosin glycosyltransferase 1)
- LMLN (leishmanolysin like peptidase)
- EPB41L1 (erythrocyte membrane protein band 4.1 like 1)
- GBE1 (1,4-alpha-glucan branching enzyme 1)
- USP24 (ubiquitin specific peptidase 24)
- BAHD1 (bromo adjacent homology domain containing 1)
- MIB1 (MIB E3 ubiquitin protein ligase 1)
- BPTF (bromodomain PHD finger transcription factor)
- MYOF (myoferlin)
- APLP2 (amyloid beta precursor like protein 2)
- NEDD4 (NEDD4 E3 ubiquitin protein ligase)
- SLC1A5 (solute carrier family 1 member 5)
- ARCN1 (archain 1 coat protein complex I subunit delta)
- IMP3 (IMP U3 small nucleolar ribonucleoprotein 3)
- ARHGAP12 (Rho GTPase activating protein 12)
- TSPO (translocator protein)
- USP37 (ubiquitin specific peptidase 37)
